CSM1 (SGD:S000000682)
Organism: Saccharomyces cerevisiae S288C
Type: Gene Ontology causal activity model

Annotated activities:
- CSM1 has no recorded molecular function [no data found: GO_REF:0000015]
- CSM1 acts in protein localization to nucleolar rDNA repeats [mutant phenotype: PMID 19362534]
- CSM1 acts in spindle attachment to meiosis I kinetochore [genetic interaction: PMID 12689592]
- CSM1 acts in rDNA chromatin condensation [mutant phenotype: PMID 18923139]
- CSM1 acts in meiotic chromosome segregation [mutant phenotype: PMID 11470404]
- CSM1 acts in homologous chromosome segregation [physical interaction: PMID 12689592]
Other statements:
- CSM1 (located in nuclear envelope) [direct assay: PMID 11489916]
- CSM1 (located in nucleolus) [direct assay: PMID 12689592]
- CSM1 (part of monopolin complex) [direct assay: PMID 12689592]